Pathway: glycine biosynthesis
Organism: Shigella flexneri

Class: Amino-acid biosynthesis

Sub-pathway: glycine from L-serine
Step 1 of 1: Serine hydroxymethyltransferase, gene glyA (SF2598), UniProt P0A827, EC 2.1.2.1
  (6R)-5,10-methylene-5,6,7,8-tetrahydrofolate + glycine + H2O = (6S)-5,6,7,8-tetrahydrofolate + L-serine [RHEA:15481]
  Cofactors: pyridoxal 5'-phosphate
  Location: Cytoplasm
  Function: Catalyzes the reversible interconversion of serine and glycine with tetrahydrofolate (THF) serving as the one-carbon carrier. This reaction serves as the major source of one-carbon groups required for the biosynthesis of purines, thymidylate, methionine, and other important biomolecules. Also exhibits THF-independent aldolase activity toward beta-hydroxyamino acids, producing glycine and aldehydes, via a retro-aldol mechanism.
  Evidence for the pathway: by sequence model
